Arhgap5 (MGI:MGI:1332637)
GO-CAM causal activity model. Organism: Mus musculus.

Annotated activities:
- Arhgap5 acts causally upstream of or within mammary gland development (results in development of mammary gland epithelium) [mutant phenotype: PMID 17662267]
- Arhgap5 acts causally upstream of or within mammary gland development (results in development of mammary mesenchyme) [mutant phenotype: PMID 17662267]
- Arhgap5 acts causally upstream of or within regulation of cell size [mutant phenotype: PMID 12015964]
- Arhgap5 acts causally upstream of or within positive regulation of cell migration [mutant phenotype: PMID 17662267]
- Arhgap5 acts causally upstream of or within positive regulation of mesenchymal cell proliferation (occurs in mammary mesenchyme) [mutant phenotype: PMID 17662267]